[alpha-D-Glu-(1->6)]2-alpha-D,D-Hep-(1->3)-beta-L-Fuc-(1->3)-alpha-D-GlcNAc-diphospho-ditrans,octacis-undecaprenol (cpd47221) in ModelSEED biochemistry

formula C88H145NO32P2, charge -2, mass 1791.048; SMILES CC(=O)N[C@H]1[C@@H](OP(=O)([O-])OP(=O)([O-])OC/C=C(/C)CC/C=C(/C)CC/C=C(/C)CC/C=C(/C)CC/C=C(/C)CC/C=C(/C)CC/C=C(/C)CC/C=C(/C)CC/C=C(\C)CC/C=C(\C)CCC=C(C)C)O[C@H](CO)[C@@H](O)[C@@H]1O[C@H]1O[C@@H](C)[C@@H](O)[C@@H](O[C@H]2O[C@H]([C@@H](CO)O[C@H]3O[C@H](CO[C@H]4O[C@H](CO)[C@@H](O)[C@H](O)[C@H]4O)[C@@H](O)[C@H](O)[C@H]3O)[C@@H](O)[C@H](O)[C@@H]2O)[C@@H]1O; InChIKey JWISTGDDIQAEBG-CJQSNTCISA-L

MetaCyc CPD2DNV-26

Formed in:
- UDP-glucose + alpha-D-Glu-(1->6)-alpha-D,D-Hep-(1->3)-beta-L-Fuc-(1->3)-alpha-D-GlcNAc-diphospho-ditrans,octacis-undecaprenol <=> UDP + H+ + [alpha-D-Glu-(1->6)]2-alpha-D,D-Hep-(1->3)-beta-L-Fuc-(1->3)-alpha-D-GlcNAc-diphospho-ditrans,octacis-undecaprenol (rxn59841)
Consumed in:
- UDP-glucose + [alpha-D-Glu-(1->6)]2-alpha-D,D-Hep-(1->3)-beta-L-Fuc-(1->3)-alpha-D-GlcNAc-diphospho-ditrans,octacis-undecaprenol <=> UDP + H+ + [alpha-D-Glu-(1->6)]3-alpha-D,D-Hep-(1->3)-beta-L-Fuc-(1->3)-alpha-D-GlcNAc-diphospho-ditrans,octacis-undecaprenol (rxn58401)